L-fucose metabolism in Salmonella newport (strain SL254)

Class: Carbohydrate metabolism

Member: L-fucose mutarotase, gene fucU (SNSL254_A3203), UniProt B4T4X3, EC 5.1.3.29
  alpha-L-fucose = beta-L-fucose [RHEA:25580]
  Location: Cytoplasm
  Evidence for the pathway: by sequence model
